MNXR199620: glycosylceramidase

Reaction: D-glucose + kaempferol = kaempferol 3-O-beta-D-glucoside + H2O
Mass and charge balanced.
Compounds:
- D-glucose (MNXM1364061; chebi:4167), C6H12O6, charge 0, SMILES OC[C@H]1OC(O)[C@H](O)[C@@H](O)[C@@H]1O
- kaempferol (MNXM1672; chebi:58573), C15H9O6, charge -1, SMILES O=C1C([O-])=C(C2=CC=C(O)C=C2)OC2=C1C(O)=CC(O)=C2
- kaempferol 3-O-beta-D-glucoside (MNXM1371610; chebi:169942), C21H19O11, charge -1, SMILES O=C1C(O[C@@H]2O[C@H](CO)[C@@H](O)[C@H](O)[C@H]2O)=C(C2=CC=C(O)C=C2)OC2=C1C(O)=CC([O-])=C2
- H2O (WATER; mnx:WATER), H2O, charge 0, SMILES [H]O[H]
EC numbers: 3.2.1.62 (glycosylceramidase)

The same reaction in each source database:
- MetaCyc RXN-22888: kaempferol 3-O-beta-D-glucoside + H2O => kaempferol + D-glucopyranose
